Formation of the active cofactor, UDP-glucuronate

Organism: Homo sapiens
Source: Reactome R-HSA-173599; GO: nucleotide-sugar biosynthetic process (GO:0009226)

Glucose 1-phosphate and UTP are the precursors to UDP-glucuronate formation. After oxidation of the resultant complex, UDP-glucuronate is transported to the ER lumen.
References, PMID: 17482904

Parent pathway: Glucuronidation

Steps in order:

Step 1. UTP + D-glucose 1-phosphate => pyrophosphate + UDP-glucose
G1P + UTP + H+ → PPi + UDP-Glc
Compartment: cytosol
Enzyme or catalyst: 8xUGP2, UTP:glucose-1-phosphate uridylyltransferase activity (EC 2.7.7.9)
Cytosolic UDP-glucose pyrophosphorylase 2 (UGP2) catalyzes the reaction of UTP and glucose 1-phosphate to form UDP glucose and pyrophosphate (Knop and Hansen 1970; Duggleby et al. 1996). UGP2 is inferred to occur in the cell as a homooctamer from studies of its bovine homologue (Levine et al. 1969).
Where:
  G1P = alpha-D-glucose 1-phosphate(2-)
  UDP-Glc = UDP-alpha-D-glucose(2-)
  8xUGP2 = complex of 8 UGP2
References, PMID: 5427280, 8631325, 5348606
Follows, from another pathway: PGM1:Mg2+ isomerises G6P to G1P (in Glycogen synthesis); glycogen-glycogenin-2 + n orthophosphate => limit dextrin-glycogenin-2 + n D-glucose 1-phosphate [PYGL] (in Glycogen breakdown (glycogenolysis))
Followed by: step 2
Leads on, in another pathway, to: PPA1 hydrolyzes pyrophosphate to orthophosphate (in Pyrophosphate hydrolysis); Autoglucosylation of GYG1 complexed with GYS1-b (in Glycogen synthesis); Autoglucosylation of GYG1 complexed with GYS1-a (in Glycogen synthesis); Autoglucosylation of GYG2 complexed with GYS2-b (in Glycogen synthesis); Autoglucosylation of GYG2 complexed with GYS2-a (in Glycogen synthesis)

Step 2. UDP-glucose is oxidised to UDP-glucuronate
H2O + UDP-Glc + 2 NAD → UDP-GlcA + 2 NADH + 3 H+
Compartment: cytosol
Enzyme or catalyst: 6xUGDH, UDP-glucose 6-dehydrogenase activity (EC 1.1.1.22)
UDP-glucose dehydrogenase (UGDH) catalyzes the conversion of UDP-glucose to UDP-glucuronic acid. The cytosolic enzyme is active as a hexamer and performs two successive oxidations to convert the 6'-hydroxyl of UDP-glucose to a carboxylate with concurrent reduction of 2 mol of NAD+ to NADH.
Where:
  UDP-GlcA = UDP-alpha-D-glucuronate(3-)
  6xUGDH = complex of 6 UGDH
References, PMID: 15044486
Followed by: step 3
Leads on, in another pathway, to: HAS1,2,3 mediate the polymerization and export of HA (in Hyaluronan metabolism)

Step 3. SLC35D1 hexamer transports UDP-GlcA, UDP-GlcNAc from cytosol to endoplasmic reticulum lumen
UDP-GlcA [cytosol] + UDP-GlcNAc [cytosol] → UDP-GlcNAc [endoplasmic reticulum lumen] + UDP-GlcA [endoplasmic reticulum lumen]
Enzyme or catalyst: SLC35D1 hexamer [endoplasmic reticulum membrane], UDP-glucuronate transmembrane transporter activity
The UDP-glucuronic acid/UDP-N-acetylgalactosamine transporter (SLC35D1) in hexameric form transports both UDP-glucuronic acid (UDP-GlcA) and UDP-N-acetylgalactosamine (UDP-GalNAc) from the cytosol into the ER lumen across the ER membrane (Muraoka et al. 2001). These substrates participate in glucuronidation and/or chondroitin sulfate biosynthesis.
Where:
  UDP-GlcNAc = UDP-N-acetyl-alpha-D-glucosamine(2-)
  SLC35D1 hexamer = complex of 6 SLC35D1
References, PMID: 11322953
Leads on, in another pathway, to: UGTs transfer GlcA from UDP-GlcA to O-centre substrates (in Aspirin ADME); UGT1A1 tetramer transfers GlcA from UDP-GlcA to BMG to form BDG (in Heme degradation); UGT1A1 transfers GlcA from UDP-GlcA to BIL to form BMG (in Heme degradation); UGT1A4 transfers GlcA from UDP-GlcA to BIL to form BMG (in Heme degradation); Formation of N-glucuronides (in Glucuronidation); UGT1A4 transfers GlcA from UDP-GlcA to BMG to form BDG (in Heme degradation)

Step 4. SLC35D2 exchanges UDP-GlcA for UMP
UDP-GlcA [cytosol] + UMP [Golgi lumen] → UDP-GlcA [Golgi lumen] + UMP [cytosol]
Enzyme or catalyst: SLC35D2 [Golgi membrane], UDP-glucuronate transmembrane transporter activity
Nucleotide sugar transporter SLC35D2 is inferred to mediate the exchange of UDP-GlcA and UMP across the Golgi membrane, based on the localization of SLC35D2 protein to this membrane (Ishida et al. 2005) and the close structural relationship between SLC35D2 and SLC35D1, which mediates UDP-GlcA transport across the ER membrane (Muraoka et al. 2001).
Where:
  UMP = uridine 5'-monophosphate(2-)
References, PMID: 15607426, 17599910
Followed by: step 5

Step 5. UXS1 tetramer decarboxylates UDP-glucuronate to UDP-xylose
UDP-GlcA + H+ → CO2 + UDP-Xyl
Compartment: Golgi lumen
Enzyme or catalyst: UXS1 tetramer [Golgi membrane], UDP-glucuronate decarboxylase activity (EC 4.1.1.35)
UDP-glucuronic acid decarboxylase 1 (UXS1) decarboxylates UDP-alpha-D-glucuronate (UDP-GlcA) to form UDP-alpha-D-xylose (UDP-Xyl). The reaction is localized to the Golgi apparatus (inferred from studies of the homologous rat enzyme; Moriarity et al. 2002). UXS1 is associated with NAD+ (Eixelberger et al. 2012; Walsh et al. 2015). The active form of the enzyme is a tetramer of four UXS1:NAD+ subunits (Polizzi et al 2013). UDP-Xylose is then used to initiate glycosaminoglycan biosynthesis on the core protein of proteoglycans.
Where:
  UDP-Xyl = UDP-alpha-D-xylose(2-)
  UXS1 tetramer = complex of 4 UXS1:NAD+
  UXS1:NAD+ = complex of NAD, UXS1
References, PMID: 11877387, 25521717, 22810237, 23656592
Leads on, in another pathway, to: XYLTs transfer Xyl to core protein (in Glycosaminoglycan-protein linkage region biosynthesis)

Members (5): SLC35D1, SLC35D2, UGDH, UGP2, UXS1